Six core genes (COMP, SPP1, COL1A1, IL6, VWF, TEK) were significantly enriched in the PI3K-Akt signaling pathway
Bioinformatics analysis of differentially expressed genes in tumor and paracancerous tissues of patients with lung adenocarcinoma. Rong Yang, et al. J Thorac Dis. 2020 Dec;12(12):7355-7364. PMC7797856, F5

Six core genes (COMP, SPP1, COL1A1, IL6, VWF, TEK) were significantly enriched in the PI3K-Akt signaling pathway. RTK indicates TEK; Cytokine indicates IL6; ECM indicates SPP1 and VWF; ITGB indicates COMP and COL1A1.

Candidate Homo sapiens genes, from OCR of the figure and alias matching: MTOR, EIF4E, TSC1, TSC2, EIF4B, GRB2, BRCA1, IRS1, BCR, SYK, CD19, CCND1, CDC37, RBL2, PTEN, BOLL, BAD, MDM2
